Pathway figure: Ether phospholipid synthesis pathway in peroxisomes
Paper: Peroxisome Metabolism in Cancer. Jung-Ae Kim. Cells. 2020 Jul;9(7):1692. PMC7408135, F2
Text mining of the figure suggests these Homo sapiens genes: GNPAT, IDH1, FAR1, FAR2

Caption: Ether phospholipid synthesis pathway in peroxisomes. The blue line indicates the peroxisome membrane. Membrane transporters are shown in light blue boxes. Enzymes that catalyze the metabolic reactions are in beige boxes. Genes that are dysregulated in cancer are red. The representative structure of plasmalogen, a final product of ether phospholipids with initial synthesis steps that are processed in peroxisomes, is in the right corner. G3P—glycerol 3-phosphate; DHAP—dihydroxyacetone phosphate.
